1,2,3,4-Tetrachlorobenzene + Oxygen + NADH + H+ <=> cis-Chlorobenzene dihydrodiol + NAD+
KEGG reaction R09130

## Equation
1,2,3,4-Tetrachlorobenzene + Oxygen + NADH + H+ <=> cis-Chlorobenzene dihydrodiol + NAD+

## Compounds
* NAD+ (C00003, C21H28N7O14P2)
* NADH (C00004, C21H29N7O14P2)
* Oxygen (C00007, O2)
* H+ (C00080, H)
* 1,2,3,4-Tetrachlorobenzene (C18236, C6H2Cl4)
* cis-Chlorobenzene dihydrodiol (C18238, C6H4Cl4O2)

## Substrate-product pairs
* NAD+ / NADH (RC00001)
* 1,2,3,4-Tetrachlorobenzene / cis-Chlorobenzene dihydrodiol (RC00267)

## Pathways
* Chlorocyclohexane and chlorobenzene degradation (map00361)
* Microbial metabolism in diverse environments (map01120)
* Degradation of aromatic compounds (map01220)

## Enzymes
* (EC 1.14.12.-)

## Comment
* chlorobenzene dioxygenase
